Hemoglobin production and redox homeostasis in erythrocytes
Emerging Regulatory Role of Nrf2 in Iron, Heme, and Hemoglobin Metabolism in Physiology and Disease. Shuya Kasai, et al. Front Vet Sci. 2018;5:242. PMC6191506, Figure 4

Hemoglobin production and redox homeostasis in erythrocytes. (A) NF-E2p45 participates in the transcriptional activation of α- and β-hemoglobin, as well as heme-synthetic enzymes, such as porphobilinogen deaminase (PBGD), uroporphyrinogen III synthase (UROS), and ferrochelatase (FECH), in erythroblasts. After enucleation, erythrocytes combat oxidative stress inducined by hemoglobin autoxidation through a mechanism that is not regulated by gene transcription. (B) Glucose metabolism supplies NADH, which is utilized for methemoglobin reduction. Superoxide anions () are eliminated by superoxide dismutase 1 (SOD1), which converts these ions into hydrogen peroxide (H2O2), or are converted into oxygen through heme degradation. Ferric iron reacts with by Haber-Weiss reaction to generate highly reactive hydroxyl radical (HO•) and oxygen molecule. H2O2 is further reduced to water by the consumption of NADPH by glutathione peroxidase (GPX) and peroxiredoxin 2 (PRX2); NADPH is produced by the pentose phosphate pathway. FPN1 exports cellular labile iron to prevent ROS production.

Text mining of the figure suggests these Homo sapiens genes: ALAS2, ALAD, UROS, UROD, CPOX, SOD1, FECH
